RHEA:70683: (R)-normetanephrine + S-adenosyl-L-methionine = (R)-metanephrine + S-adenosyl-L-homocysteine + H(+)

Left side:
- (R)-normetanephrine [L-normetanephrinium]: CHEBI:189645; formula C9H14NO3, charge 1; SMILES COc1cc([C@@H](O)C[NH3+])ccc1O
- S-adenosyl-L-methionine [S-adenosyl-L-methionine zwitterion]: CHEBI:59789; formula C15H23N6O5S, charge 1; SMILES C[S+](CC[C@H]([NH3+])C(=O)[O-])C[C@H]1O[C@@H](n2cnc3c(N)ncnc32)[C@H](O)[C@@H]1O
Right side:
- (R)-metanephrine [L-metanephrinium]: CHEBI:189646; formula C10H16NO3, charge 1; SMILES C[NH2+]C[C@H](O)c1ccc(O)c(OC)c1
- S-adenosyl-L-homocysteine [S-adenosyl-L-homocysteine zwitterion]: CHEBI:57856; formula C14H20N6O5S, charge 0; SMILES Nc1ncnc2c1ncn2[C@@H]1O[C@H](CSCC[C@H]([NH3+])C(=O)[O-])[C@@H](O)[C@H]1O
- H(+) [hydron]: CHEBI:15378; formula H, charge 1; SMILES [H+]
Reaction SMILES (left to right): COC1=C(O)C=CC([C@@H](O)C[NH3+])=C1.C[S+](CC[C@H]([NH3+])C(=O)[O-])C[C@H]1O[C@@H](N2C=NC3=C2N=CN=C3N)[C@H](O)[C@@H]1O>>C[NH2+]C[C@H](O)C1=CC(OC)=C(O)C=C1.NC1=NC=NC2=C1N=CN2[C@@H]1O[C@H](CSCC[C@H]([NH3+])C(=O)[O-])[C@@H](O)[C@H]1O.[H+]
Status: approved, chemically balanced.

Enzymes curated in Swiss-Prot (6 proteins, 6 organisms):
- Bos taurus (Bovine): PNMT, Phenylethanolamine N-methyltransferase (P10938; physiological direction left-to-right; experimental; PMID:13863458, PMID:5412063)
- Macaca mulatta (Rhesus macaque): PNMT, Phenylethanolamine N-methyltransferase (A0A5F8AH41; physiological direction left-to-right; experimental; PMID:13863458)
- Rattus norvegicus (Rat): Pnmt, Phenylethanolamine N-methyltransferase (P10937; physiological direction left-to-right; experimental; PMID:13863458, PMID:683413)
- Homo sapiens (Human): PNMT, Phenylethanolamine N-methyltransferase (P11086; physiological direction left-to-right; by similarity)
- Mus musculus (Mouse): Pnmt, Phenylethanolamine N-methyltransferase (P40935; physiological direction left-to-right; by similarity)
- Sus scrofa (Pig): PNMT, Phenylethanolamine N-methyltransferase (Q06AU9; physiological direction left-to-right; by similarity)

Literature: PMID:13863458
